A biochemical reaction

Equation:
cis-trans-Nepetalactol + 3 [Reduced NADPH---hemoprotein reductase] + 3 Oxygen <=> 7-Deoxyloganetate + 3 [Oxidized NADPH---hemoprotein reductase] + 4 H2O

Compounds:
* H2O (C00001, H2O)
* Oxygen (C00007, O2)
* [Reduced NADPH---hemoprotein reductase] (C03024)
* [Oxidized NADPH---hemoprotein reductase] (C03161)
* cis-trans-Nepetalactol (C09804, C10H16O2)
* 7-Deoxyloganetate (C20789, C10H14O4)

Substrate-product pairs:
* cis-trans-Nepetalactol / 7-Deoxyloganetate (RC03534)

This reaction is (+)-cis,trans-nepetalactol,[reduced NADPH---hemoprotein reductase]:oxygen oxidoreductase (hydroxylating).
KEGG reaction R12230

Enzymes:
* nepetalactol monooxygenase (EC 1.14.14.161)

Comment:
* three-step reaction (see R12231+R12253+R12182)
